Pathway: lipoprotein biosynthesis (diacylglyceryl transfer)
Organism: Ureaplasma parvum serovar 3 (strain ATCC 27815 / 27 / NCTC 11736)

Class: Protein modification

Member: Phosphatidylglycerol--prolipoprotein diacylglyceryl transferase, gene lgt (UPA3_0074), UniProt B1AI60, EC 2.5.1.145
  L-cysteinyl-[prolipoprotein] + a 1,2-diacyl-sn-glycero-3-phospho-(1'-sn-glycerol) = an S-1,2-diacyl-sn-glyceryl-L-cysteinyl-[prolipoprotein] + sn-glycerol 1-phosphate + H(+) [RHEA:56712]
  Location: Cell membrane; Multi-pass membrane protein
  Function: Catalyzes the transfer of the diacylglyceryl group from phosphatidylglycerol to the sulfhydryl group of the N-terminal cysteine of a prolipoprotein, the first step in the formation of mature lipoproteins.
  Evidence for the pathway: by sequence model
